Caption: CD147-mediated signaling pathway. The serum cytokine increase (TNF-α, MCP-1, IL-6, and INF-γ) contributes to the cytokine storm in the host organism. CD147 inhibitors prevent SARS-CoV-2 entry into the host cell.
Paper: Human Cell Organelles in SARS-CoV-2 Infection: An Up-to-Date Overview. Anna Gorący, et al. Viruses. 2022 May;14(5):1092. PMC9144443, F3
Pathway figure: Human Cell Organelles in SARS-CoV-2 Infection: An Up-to-Date Overview
